Organism: Clostridium botulinum (strain Hall / ATCC 3502 / NCTC 13319 / Type A)

Member: tRNA (guanine-N(7)-)-methyltransferase, gene trmB (CBO0499), UniProt A5HZ44, EC 2.1.1.33
  guanosine(46) in tRNA + S-adenosyl-L-methionine = N(7)-methylguanosine(46) in tRNA + S-adenosyl-L-homocysteine [RHEA:42708]
  Function: Catalyzes the formation of N(7)-methylguanine at position 46 (m7G46) in tRNA.
  Evidence for the pathway: by sequence model

Pathway: N(7)-methylguanine-tRNA biosynthesis (trna modification) in Clostridium botulinum (strain Hall / ATCC 3502 / NCTC 13319 / Type A).
